Pathway figure: Clopidogrel activation and platelet aggregation pathways
Paper: Pharmacogenetics and Clopidogrel Response in Patients Undergoing Percutaneous Coronary Interventions. AL Beitelshees, et al. Clin Pharmacol Ther. ;89(3):455-459. PMC3235907, Figure 1
Automatic matches of the figure's words to Homo sapiens gene names (unchecked): VWF, F2, CYP1A2, F2R, CYP3A4, ADCY3, TBXAS1

Caption: Clopidogrel activation and platelet aggregation pathways. (a) Activation pathway for clopidogrel in liver. (b) Mechanism of clopidogrel’s antiplatelet action. Figure copyright PharmGKB; reprinted with permission of PharmGKB and Stanford University.
